Regulon: srlR regulon
Organism: Escherichia coli K-12 MG1655
Source: CoryneRegNet 7
Regulator gene: b2707, DNA-binding transcriptional repressor SrlR

Repressed targets (7):
Operon starting at b2702
  - srlD (b2705), sorbitol-6-phosphate 2-dehydrogenase: experimental (RegulonDB)
  - srlB (b2704), sorbitol-specific PTS enzyme IIA component: experimental (RegulonDB)
  - srlA (b2702), sorbitol-specific PTS enzyme IIC2 component: experimental (RegulonDB)
  - srlR (b2707), DNA-binding transcriptional repressor SrlR: experimental (RegulonDB)
  - gutM (b2706), DNA-binding transcriptional activator GutM: experimental (RegulonDB)
  - gutQ (b2708), D-arabinose 5-phosphate isomerase GutQ: experimental (RegulonDB)
  - srlE (b2703), sorbitol-specific PTS enzyme IIBC1 component: experimental (RegulonDB)
